MNXR169146: reaction in the MetaNetX namespace

Reaction: N-acetylneuraminate + a ganglioside GM3 (d18:1(4E)) = a ganglioside GD3 (d18:1(4E)) + H2O
Not balanced or not checked.

The same reaction in each source database:
- Rhea 48124: a ganglioside GD3 (d18:1(4E)) + H2O = a ganglioside GM3 (d18:1(4E)) + N-acetylneuraminate
